TPP regulon
Shewanella oneidensis MR-1, RegPrecise 3

Biological process: Thiamine biosynthesis
Effector: Thiamine pyrophosphate
Regulator family: RF00059
Regulog: TPP - Shewanellaceae
Regulator type: RNA regulatory element
Size: 10 genes in 2 operons
Method: comparative genomics reconstruction; positions are relative to the first gene's start codon

Regulated operons:
- omp_thi-ykoF-pnuT-thiK. Element: AAGCGCCGCCAAGGG... at -164 (score 67.6). Genes: omp_thi (SO_2715): predicted thiamin-specific outer membrane transporter, TonB-dependent; ykoF (SO_2714): Thiamin/hydroxymethyl pyrimidine-binding YkoF, putative; pnuT (SO_2713): Predicted thiamin transporter PnuT; thiK (SO_2712): predicted thiamine kinase, aminoglycoside phosphotransferase family.
- thiC-thiDE-thiF-thiS-thiG-thiH. Element: GGTCATCTTGTCGGA... at -261 (score 72.9). Genes: thiC (SO_2445): Phosphomethylpyrimidine synthase; thiDE (SO_2444): Phosphomethylpyrimidine kinase (EC 2.7.4.7) / Thiamin-phosphate pyrophosphorylase (EC 2.5.1.3); thiF (SO_2443): Sulfur carrier protein adenylyltransferase ThiF; thiS (SO_2442): Sulfur carrier protein ThiS; thiG (SO_2441): Thiazole synthase; thiH (SO_2440): 2-iminoacetate synthase (EC 1.3.99.n2).
